MAL2 (mal, T-cell differentiation protein 2 (gene/pseudogene))
Signalling relations curated in SPIKE. Organism: Homo sapiens.

- Interacts with: TPD52L1 (IP) [PMID 16189514]; TPD52 (IP) [PMID 16189514]